Brassinolide biosynthetic pathway
Organism: Arabidopsis thaliana. WikiPathways WP2634.
Classified as: classic metabolic pathway; lipid metabolic pathway

Brassinolide is a plant hormone. This pathway describes the biosynthesis.

Steps of the pathway (the order is not curated; it follows the arrows of the diagram):
1. Episterol => 5-dehydroepisterol (catalysed by STE1; Rhea 46561)
2. 5-dehydroepisterol => 24-Methylenecholesterol
3. 24-Methylenecholesterol => Campesterol
4. Campesterol => campest-4-en-3beta-ol
5. campest-4-en-3beta-ol => campest-4-en-3-one
6. campest-4-en-3-one => 5α-campestan-3-one (inhibited by DET2; Rhea 54418)
7. 5α-campestan-3-one => Campestanol
8. Campestanol => 6α-Hydroxycampestanol
9. Campestanol => 6-Deoxocathasterone (inhibited by dwf4; catalysed by CYP90B1 (DWF4); Rhea 69832)
10. 6α-Hydroxycampestanol => 6-Oxocampestanol
11. 6-Oxocampestanol => Cathasterone (catalysed by CYP90B1 (DWF4); inhibited by dwf4; Rhea 70004)
12. Cathasterone => Teasterone (inhibited by cpd; Rhea 69816)
13. Teasterone => 3-Dehydroteasterone
14. 3-Dehydroteasterone => Typhasterol
15. Typhasterol => Castasterone
16. Castasterone => Brassinolide (catalysed by CYP85A2 (BR6OX2); Rhea 69924; PMID 16024588)
17. Brassinolide -> Perception Signal Transduction (inhibited by BRI1)
18. 6-Deoxocathasterone => 6-Deoxoteasterone (inhibited by cpd; Rhea 69812)
19. 6-Deoxoteasterone => 3-Dehydro-6-deoxoteasterone (Rhea 69984)
20. 3-Dehydro-6-deoxoteasterone => 6-Deoxotyphasterol
21. 6-Deoxotyphasterol => 6-Deoxocastasterone
22. 6-Deoxocastasterone => 6α-Hydroxycastasterone (Rhea 69876)
23. 6α-Hydroxycastasterone => Castasterone (Rhea 69880)

Gene products (6): DWF4, BR6OX2, STE1, BRI1, CPD, DET2

Small molecules: Castasterone, 5-dehydroepisterol, campest-4-en-3-one, Brassinolide, Episterol, Cathasterone, 6α-Hydroxycastasterone, 6-Oxocampestanol, 3-Dehydroteasterone, Typhasterol, Teasterone, 6-Deoxocastasterone, 6-Deoxotyphasterol, 3-Dehydro-6-deoxoteasterone, 6-Deoxoteasterone, 6-Deoxocathasterone, Campestanol, 6α-Hydroxycampestanol, 5α-campestan-3-one, campest-4-en-3beta-ol, Campesterol, 24-Methylenecholesterol

Notes on components:
- BRI1: Homologous to lka (pea) and cu-3 (tomato)?
- cpd: Potentially relevant? https://solgenomics.net/feature/18308851/details
- cpd: Homologous to dpy (tomato)?
- DET2: Homologous to lk (pea)?
- DET2: Synonym: dwf6
- cpd: Synonyms: cbb3, dwf3
Literature for components:
- STE1: PMID 9927639
References:
- Choe S et al. (1999) The Arabidopsis dwf7/ste1 mutant is defective in the delta7 sterol C-5 desaturation step leading to brassinosteroid biosynthesis. Plant Cell. PMID 9927639
- Kim TW et al. (2005) Arabidopsis CYP85A2, a cytochrome P450, mediates the Baeyer-Villiger oxidation of castasterone to brassinolide in brassinosteroid biosynthesis. Plant Cell. PMID 16024588
- Noguchi T et al. (1999) Arabidopsis det2 is defective in the conversion of (24R)-24-methylcholest-4-En-3-one to (24R)-24-methyl-5alpha-cholestan-3-one in brassinosteroid biosynthesis. Plant Physiol. PMID 10398719
- Koka CV et al. (2000) A putative role for the tomato genes DUMPY and CURL-3 in brassinosteroid biosynthesis and response. Plant Physiol. PMID 10631252
- Shimada Y et al. (2001) Brassinosteroid-6-oxidases from Arabidopsis and tomato catalyze multiple C-6 oxidations in brassinosteroid biosynthesis. Plant Physiol. PMID 11402205